Organism: Homo sapiens
Assembly: Heterodimer

Components:
MAFG (Transcription factor MafG, UniProt O15525), 1 copy
BACH2 (Transcription regulator protein BACH2, UniProt Q9BYV9), 1 copy

Evidence: physical interaction evidence used in manual assertion (ECO:0000353); intact:EBI-26590005
References: PMID 28186491, PMID 23661758, PMID 27052415

Complex: bZIP transcription factor complex, BACH2-MAFG
Complex Portal accession: CPX-2485

Transcription factor complex which binds to a specific DNA consensus sequence to regulate transcription. The DNA recognition sequence depends on the composition of the bZIP dimer with the complex either binding to the preferred region of one of the partners or to a novel bZIP cognate site. Acts as a transcriptional repressor binding to the MARE (Maf recognition element) site in gene promoters during specific stages of B-cell development and in neuronal cells.

Properties: Dimerization is mediated by the basic leucine-zipper (bZIP) 60-80 amino acid domain, consisting of a highly conserved DNA binding basic region and a more diversified leucine zipper dimerization region. The latter domain adopts an alpha helical structure where leucine, or leucine-like, side chains line up on the same side of the helix and interact with the alpha helix of the leucine zipper of the other family member to enable dimer formation. DNA binding specificity appears to be linked to low-affinity binding sites which guide transcription factors to their cognate target sites.

Gene Ontology: negative regulation of transcription by RNA polymerase II (GO:0000122); RNA polymerase II transcription regulatory region sequence-specific DNA binding (GO:0000977); DNA-binding transcription repressor activity, RNA polymerase II-specific (GO:0001227); nucleus (GO:0005634); RNA polymerase II transcription regulator complex (GO:0090575)